Organism: Homo sapiens
Source: Ramilowski location, location

Members (59):
- ABRA, ACTN1, ACTN2, ANK1, ANK2, ARHGEF25, CALD1, CAPZB, CAVIN4, CMYA5, CSRP3, DNAJB6, DST, ENO1, FBXL22, FBXO22, FERMT2, FHOD3, FLNB, FLNC, GLRX3, IGFN1, ILK, KLHL41, KY, LDB3, MYH1, MYH13, MYH15, MYH2, MYH3, MYH4, MYH6, MYH7, MYH8, MYL2, MYO18B, MYOM1, MYOM2, MYOM3, MYOT, MYOZ2, MYOZ3, MYPN, MYZAP, NBR1, NEB, NEXN, OBSCN, PALLD
- PARVA, PARVB, PDLIM3, SMTNL1, SPTBN1, SYNE1, TCAP, TRIM54, TRIM63

Category: myofibril